Drug: Naproxcinod (USAN/INN)
KEGG drug D09568

[Properties]
* Formula: C18H21NO6
* Exact mass: 347.1369
* Mol weight: 347.36

[Efficacy]
* Anti-inflammatory

[Targets]
* PTGS1 (COX1)
* PTGS2 (COX2)

[Pathways of the targets]
* Arachidonic acid metabolism (hsa00590)

[Class]
* Anti-inflammatory
* DG01504  Nonsteroidal anti-inflammatory drug (NSAID)
* DG01908  Anti-inflammatory drug, propionic acid derivative

[Classification]
* Anatomical Therapeutic Chemical (ATC) classification > M MUSCULO-SKELETAL SYSTEM > M01 ANTIINFLAMMATORY AND ANTIRHEUMATIC PRODUCTS > M01A ANTIINFLAMMATORY AND ANTIRHEUMATIC PRODUCTS, NON-STEROIDS > M01AE Propionic acid derivatives > M01AE18 Naproxcinod
* Drug groups > Anti-inflammatory > DG01504  Nonsteroidal anti-inflammatory drug (NSAID) > DG01908  Anti-inflammatory drug, propionic acid derivative
* Target-based classification of drugs > Enzymes > Oxidoreductases (EC1) > Prostaglandin synthase > PTGS1 (COX1)
* Target-based classification of drugs > Enzymes > Oxidoreductases (EC1) > Prostaglandin synthase > PTGS2 (COX2)

[Comment]
* Propionic acid derivative
* Osteoarthritis
* ATC code: M01AE18

[Cross-references]
* CAS: 163133-43-5
* PubChem: 124490308
* ChEBI: 76254
* LigandBox: D09568
